3-Butenoyl-CoA (cpd01557) in ModelSEED biochemistry

formula C25H36N7O17P3S, charge -4, mass 832.0; SMILES C=CCC(=O)SCCNC(=O)CCNC(=O)[C@H](O)C(C)(C)COP(=O)([O-])OP(=O)([O-])OC[C@H]1O[C@@H](n2cnc3c(N)ncnc32)[C@H](O)[C@@H]1OP(=O)([O-])[O-]; InChIKey UATIGEHITDTAGF-CITAKDKDSA-J

Synonyms: 3'-phosphonatoadenosine 5'-(3-{(3R)-4-[(3-{[2-(but-3-enoylsulfanyl)ethyl]amino}-3-oxopropyl)amino]-3-hydroxy-2,2-dimethyl-4-oxobutyl} diphosphate); But-3-enoyl-CoA; Vinylacetyl-CoA; but-3-enoyl-CoA; vinylacetyl-CoA

KEGG C02331; MetaCyc CPD-226; ChEBI 57396; BiGG vaccoa

Formed in:
- 4-Hydroxybutanoate => 3-Butenoyl-CoA (rxn02252)
- 4-Hydroxybutyryl-CoA <=> H2O + 3-Butenoyl-CoA (rxn03642, EC 4.2.1.120)
Consumed in:
- 3-Butenoyl-CoA <=> Crotonyl-CoA (rxn02171, EC 5.3.3.3)